Reaction: 1-18:2(9Z,12Z)-2-lysophosphatidylethanolamine (MNXM1091656) + (4Z,7Z,10Z,13Z,16Z,19Z)-docosahexaenoate (MNXM7161) = Phosphatidylethanolamine(18:2(9Z,12Z)/22:6(4Z,7Z,10Z,13Z,16Z,19Z)) (MNXM1093897) + H2O (WATER)
Not balanced or not checked.

The same reaction in each source database:
- BiGG: H+ + Cervonic acid, C22:6 n-3 + 1-18:2(9Z,12Z)-2-lysophosphatidylethanolamine = H2O H2O + Phosphatidylethanolamine(18:2(9Z,12Z)/22:6(4Z,7Z,10Z,13Z,16Z,19Z))

Names: Phospholipase A2 (18:2(9Z,12Z)/22:6(4Z,7Z,10Z,13Z,16Z,19Z)) (phosphatidylethanolamine)

Source identifiers: BiGG PLA2PE_LNA_DHA_c
MetaNetX MNXR160978
